Transport systems of one family in the Transporter Classification Database (Auxiliary transport proteins).

Uroplakin 2, UPK2, of 184 aas and 2 or 3 TMSs, 1 or 2 N-terminal and 1 C-terminal. UPK2 is a component of the asymmetric unit membrane (AUM), a highly specialized biomembrane elaborated by terminally differentiated urothelial cells. May play a role in regulating the assembly of the AUM which regulates channel activities (see 8.A.40.1.1) (Chicote et al. 2017).
Example: UPK2 of Homo sapiens
Protein: UPK2 (O00526) - Uroplakin-2 - Homo sapiens (Human) - 2 TMS - Cell membrane / Single-pass type I membrane protein

UPK2 of 179 aas and 1 - 3 TMSs, possibly 0, 1 or 2 TMSs N-terminal and 1 C-terminal.
Example: UPK2 of Salmo salar (Atlantic salmon)
Protein: upk2 (B5X967) - Uroplakin-2 - Salmo salar (Atlantic salmon) - 1 TMS

UPK2 of 188 aas and 2 TMSs, one N-terminal and one C-terminal
Example: UPK2 of Lepisosteus oculatus (Spotted gar)
Protein: W5M5V0 - Uncharacterized protein - Lepisosteus oculatus (Spotted gar) - 2 TMS

Uroplakin 3a (UKP3a) of 287 aas and 2 probable TMSs, one N-terminal and one C-terminal (Chicote et al. 2017).
Example: UKP3a of Homo sapiens
Protein: UPK3A (O75631) - Uroplakin-3a - Homo sapiens (Human) - 1 TMS - Endoplasmic reticulum membrane / Single-pass type I membrane protein

Uroplakin 3b, UPK3B, of 320 aas
Example: UPK3b of Homo sapiens
Protein: UPK3B (Q9BT76) - Uroplakin-3b - Homo sapiens (Human) - Cell membrane / Single-pass type I membrane protein

Uroplakin 3c, UPK3C, of 263 aas and 2 TMSs, one N-terminal and one C-terminal.
Example: UPK3c of Homo sapiens
Protein: UPK3BL1 (T2F9S8) - Uroplakin-3b-like protein 1 - Homo sapiens (Human) - 1 TMS

Name of this entry: The Uroplakin 2/3 (UPK2/3) Family (TC 8.A.90).